Automatic matches of the figure's words to Homo sapiens gene names (unchecked): CGAS, SIRT3, TREX1, DNASE2, IRF3, FOXA1

Caption: Viral entry into cells results in release of viral DNA into the host cytoplasm. Viral DNA may be recognised by cGAS, resulting in activation of the cGAS‐STING immune signalling pathway and downstream activation of NF‐κB and p‐IRF3. NF‐κB transcribes pro‐inflammatory SASP genes while p‐IRF3 can induce transcription of IFN‐β. IFN‐β can activate p16 and p21 tumour suppressors to induce growth arrest. Viruses may themselves induce activation of NADPH and xanthine oxidases, resulting in ROS accumulation. ROS can induce DNA damage and expression of FOXA1 to induce p16 transcription of LINE‐1 elements. LINE‐1 retrotransposons are reverse transcribed, and DNA elements are recognised by cGAS. E2F inhibition by RB in senescent cells also results in downregulation of TREX1 and DNase2, allowing DNA fragments to accumulate in the cytoplasm.
Paper: The struggle of a good friend getting old: cellular senescence in viral responses and therapy. Jaskaren Kohli, et al. EMBO Rep. 2021 Apr 7;22(4):e52243. PMC8024996, F1
Pathway figure: Struggle of a good friend getting old: cellular senescence in viral responses and therapy
